MNXR181788: aldehyde dehydrogenase [NAD(P)+]

Reaction: NADH (MNXM10) + (9Z,12Z,15Z)-octadecatrienoate (MNXM1108303) = cis-9-octadecenal (MNXM737572) + NAD(+) (MNXM8) + H2O (WATER)
Not balanced or not checked.
Compounds:
- NADH (MNXM10; chebi:57945), C21H27N7O14P2, charge -2, SMILES NC(=O)C1=CN([C@@H]2O[C@H](COP(=O)([O-])OP(=O)([O-])OC[C@H]3O[C@@H](N4C=NC5=C4N=CN=C5N)[C@H](O)[C@@H]3O)[C@@H](O)[C@H]2O)C=CC1
- (9Z,12Z,15Z)-octadecatrienoate (MNXM1108303; chebi:32387), C18H29O2, charge -1, SMILES CC/C=C\C/C=C\C/C=C\CCCCCCCC(=O)[O-]
- cis-9-octadecenal (MNXM737572; metacycM:CPD-12667), C18H34O, charge 0, SMILES CCCCCCCC/C=C\CCCCCCCC=O
- NAD(+) (MNXM8; chebi:57540), C21H26N7O14P2, charge -1, SMILES NC(=O)C1=CC=C[N+]([C@@H]2O[C@H](COP(=O)([O-])OP(=O)([O-])OC[C@H]3O[C@@H](N4C=NC5=C4N=CN=C5N)[C@H](O)[C@@H]3O)[C@@H](O)[C@H]2O)=C1
- H2O (WATER; mnx:WATER), H2O, charge 0, SMILES [H]O[H]
EC numbers: 1.2.1.5 (aldehyde dehydrogenase [NAD(P)(+)])

The same reaction in each source database:
- ModelSEED rxn36471 (aldehyde dehydrogenase [NAD(P)+]; ALDEHYDE-DEHYDROGENASE-NADORNOP+-RXN.c.metaexp.CPD-12667_LINOLENIC_ACID_NAD_NADH; ALDH; aldehyde:NAD(P)+ oxidoreductase): H2O + NAD + 9-octadecenal = NADH + 6 H+ + Linolenate
